Caption: Tyrosine kinase inhibitors (monoclonal antibodies and small molecules) block RTK/Ras signaling upstream of the PI3K-Akt-mTOR axis. Inhibitors for PI3K and/or mTOR act on their specific targets resulting in the inhibition of mTOR which induces autophagy. BH3 mimetics induce autophagy by disrupting the Beclin-Bcl-2 interaction. These agents when combined with lysosomotropic drugs result in the disruption of the autophagy-lysosomal pathway, leading to accumulation of autophagic vacuoles ultimately resulting in tumor cell death.
Paper: AUTOPHAGY IN BRAIN TUMORS: A NEW TARGET FOR THERAPEUTIC INTERVENTION. Niroop Kaza, et al. Brain Pathol. ;22(1):89-98. PMC3243074, Figure 3
Pathway figure: AUTOPHAGY IN BRAIN TUMORS: A NEW TARGET FOR THERAPEUTIC INTERVENTION
